# L-glutamate:tRNA(Glu) ligase (AMP-forming)
KEGG reaction R05578

Equation
tRNA(Glu) + L-Glutamate + ATP <=> L-Glutamyl-tRNA(Glu) + Diphosphate + AMP

Compounds
- ATP (C00002, C10H16N5O13P3)
- Diphosphate (C00013, H4P2O7)
- AMP (C00020, C10H14N5O7P)
- L-Glutamate (C00025, C5H9NO4)
- tRNA(Glu) (C01641)
- L-Glutamyl-tRNA(Glu) (C02987, C20H28N6O13PR(C5H8O6PR)n)

Substrate-product pairs
- tRNA(Glu) / L-Glutamyl-tRNA(Glu) (RC00055)
- L-Glutamate / L-Glutamyl-tRNA(Glu) (RC00523)

Pathways
- Porphyrin metabolism (map00860)
- Aminoacyl-tRNA biosynthesis (map00970)
- Metabolic pathways (map01100)
- Biosynthesis of secondary metabolites (map01110)
- Microbial metabolism in diverse environments (map01120)
- Biosynthesis of cofactors (map01240)

Modules
- Heme biosynthesis, plants and bacteria, glutamate => heme (M00121)

Enzymes
- glutamate---tRNA ligase (EC 6.1.1.17)
- glutamate---tRNAGln ligase (EC 6.1.1.24)

Orthologs
- glutamyl-tRNA synthetase (EARS, gltX, K01885): human EARS2; budding yeast GUS1, MSE1; Arabidopsis AT5G26710, ERS; E. coli gltX
- nondiscriminating glutamyl-tRNA synthetase (gltX, K09698)
- bifunctional glutamyl/prolyl-tRNA synthetase (EPRS, K14163): human EPRS1

Cross-references
- RHEA: 18400 23543
